Reaction: D-Glycerate + GDPmannose <-> Mannosylglycerate + GDP (SABIO-RK)

Rhodothermus marinus: enzyme (EC 2.4.1.269).
  D-Glycerate + GDPmannose => Mannosylglycerate + GDP; rate law Michaelis-Menten; pH 7.6, 90 °C; concentration(D-Glycerate) 0.01 M, Km(GDPmannose) 0.0003 M, concentration(GDPmannose) 0.000165 to 0.01 M
  D-Glycerate + GDPmannose => GDP + Mannosylglycerate; rate law Michaelis-Menten; pH 7.6, 90 °C; concentration(D-Glycerate) 0.000188 to 0.01 M, Km(D-Glycerate) 0.0006 M, concentration(GDPmannose) 0.01 M
  D-Glycerate + GDPmannose => Mannosylglycerate + GDP; rate law Michaelis-Menten; recombinant; pH 7.6, 90 °C; Km(GDPmannose) 0.0002 M, Vmax 0.002 mol s^-1 g^-1, concentration(GDPmannose) 0.000165 to 0.01 M, concentration(D-Glycerate) 0.01 M
  D-Glycerate + GDPmannose => GDP + Mannosylglycerate; rate law Michaelis-Menten; recombinant; pH 7.6, 90 °C; concentration(D-Glycerate) 0.000188 to 0.01 M, Km(D-Glycerate) 0.0009 M, Vmax 0.002 mol s^-1 g^-1, concentration(GDPmannose) 0.01 M